EC 2.7.1.113: deoxyguanosine kinase (BRENDA) (part 1 of 4)
Reaction: ATP + deoxyguanosine = ADP + dGMP
Class: Transferases > Transferring phosphorus-containing groups > Phosphotransferases with an alcohol group as acceptor
Synonyms: (dihydroxypropoxymethyl)guanine kinase, 2'-deoxyguanosine kinase, deoxyadenosine kinase/deoxyguanosine kinase, deoxyguanosine kinase, DG kinase, DGK, DGUOK, kinase, deoxyguanosine (phosphorylating), NTP-deoxyguanosine 5'-phosphotransferase, nucleoside triphosphate: deoxyguanosine 5'-phosphotransferase
BRENDA pathways: purine metabolism; pyrimidine metabolism
KEGG pathways: Purine metabolism; Pyrimidine metabolism
MetaCyc pathways: guanine and guanosine salvage III; purine deoxyribonucleosides salvage; pyrimidine deoxyribonucleosides salvage

Protein:
- Bos taurus, Homo sapiens, Lactobacillus acidophilus, no activity in Gallus gallus [Park 1988, Yamada 1982, Park 1995, Sjoberg 1998, Zhu 1998, Gaubert 1999, Jullig 2000, Jullig 2001, Herrstrom Sjoberg 2001, Lotfi 2002, Hong 1995, Ikeda 1994, Rodriguez 2002, Krawiec 2003a, Feng 2004, Rylova 2005, Wang 2003, Krawiec 2003b, Al-Madhoun 2004, Fyrberg 2007, Lotfi 2006, Franco 2007, Dimmock 2008b, Saada 2008, Fyrberg 2008]
- further papers [Pronicka 2011, Buchaklian 2012, Sun 2014a, Sun 2014b, Mutahir 2016]
- 3 days old; Mus musculus [Barker 1981]
- 3 patients, one with N46S/L266R double mutation who is clinically healthy at age of 10 years, 2 patients with lethal mutations who died at 2 and 3 month of age and parents and healthy controls; Homo sapiens [Mousson de Camaret 2007]
- calf; Bos taurus [Gower 1979]
- gene yaaG; Bacillus subtilis [Andersen 2001]
- patient with mitochondrial DNA depletion syndrome; Homo sapiens [Wang 2005]
- piglet; Sus scrofa [Green 1979]
- dgk (P37530); Bacillus subtilis, Bacillus subtilis 168 [Li 2015]
- dgk (Q54UT2); Dictyostelium discoideum [Sandrini 2007]
- DGUOK (Q16854); Homo sapiens [Piskur 2004, Johansson 2001, Van Rompay 2003, Dimmock 2008a, Vilarinho 2016, Lin 2019, Fang 2017]
- DGUOK (Q16854) (constitutive expression); Homo sapiens [Eriksson 2002]
- dguok (Q6GPW6); Xenopus laevis [Mutahir 2016]
- Dguok (Q9QX60) (Dguok (Q9QX60): mitochondrial deoxyguanosine kinase 1; Dguok (Q9QX60): cytosolic deoxyguanosine kinase 2, amino-terminally truncated isoform); Mus musculus [Petrakis 1999]
- LJ_1825 (Q74HC2) (strain R-26, heterodimeric enzyme, deoxyadenosine kinase/deoxguanosine kinase); Lactobacillus johnsonii, Lactobacillus johnsonii NCC 533 [Park 2002]
- LJ_1825 (Q74HC2) (strain R-26, heterodimeric enzyme, deoxyadenosine kinase/deoxguanosine kinase, i.e. dAK/dGK); Lactobacillus johnsonii, Lactobacillus johnsonii NCC 533 [Ma 1995]

Reaction and mechanism:
- ATP + deoxyguanosine = ADP + dGMP (active site residues are Glu70, Lys142, and Arg142); Homo sapiens [Wang 2003]
- ATP + deoxyguanosine = ADP + dGMP (sequential Bi Bi mechanism); Bacillus subtilis [Andersen 2001]
- ATP + deoxyguanosine = ADP + dGMP (substrate interactions and binding mechanism, and active site structure); Homo sapiens [Johansson 2001]
- ATP + deoxyguanosine = ADP + dGMP (substrate interactions, reaction mechanism); Homo sapiens [Eriksson 2002]

Natural substrates and products:
- de novo synthesis and salvage of ribonucleotides and deoxyribonucleotides, metabolism overview; Homo sapiens [Van Rompay 2003]
- enzyme defect due to genetic alterations leads to tissue-specific mitochondrial DNA depletion causing multi-systemic disease or devastating liver disease; Homo sapiens [Wang 2005]
- th enzyme catalyzes the initial phosphorylation of purine deoxynucleosides, enzyme deficiency leads to severe mitochondrial DNA depletion diseases; Homo sapiens [Wang 2003]
- the earliest nucleotide kinase in evolution, probably encoded by the so-called dCK/dGK/TK2-like gene, is the progenitor gene, several duplications of it are the reason for evolutionary occurring of nucleoside kinases with strict substrate specificities in other organism, phylogenetic tree, overview; Homo sapiens [Piskur 2004]
- the enzyme has low specificity for guanosine; Bacillus subtilis, Bacillus subtilis 168 [Li 2015]
- ATP + 2'-deoxyadenosine -> ADP + 2'-deoxyadenosine 5'-phosphate; Homo sapiens [Feng 2004, Eriksson 2002, Wang 2003, Piskur 2004, Van Rompay 2003, Mousson de Camaret 2007]
- ATP + 2'-deoxyadenosine -> ADP + 2'-deoxyadenosine 5'-phosphate (key enzyme in mitochondrial DNA precursor synthesis); Homo sapiens [Wang 2005]
- ATP + 2'-deoxyguanosine -> ADP + 2'-deoxyguanosine 5'-phosphate; Homo sapiens [Feng 2004, Rylova 2005, Eriksson 2002, Wang 2003, Piskur 2004, Al-Madhoun 2004, Van Rompay 2003]
- ATP + 2'-deoxyguanosine -> ADP + 2'-deoxyguanosine 5'-phosphate (key enzyme in mitochondrial DNA precursor synthesis); Homo sapiens [Wang 2005]
- ATP + 2'-deoxyguanosine -> ADP + 2'-deoxyguanosine 5'-phosphate (one of the two mitochondrial deoxynucleoside salvage pathway enzymes involved in precursor synthesis for mitochondrial DNA replication, DGUOK is responsible for the initial rate-limiting phosphorylation of the purine deoxynucleosides, mutations of the enzyme are associated with the hepato-specific and hepatocerebral forms of the mtDNA depletion syndrome); Homo sapiens [Mousson de Camaret 2007]
- ATP + 2'-deoxyguanosine => ADP + 2'-deoxyguanosine 5'-phosphate; Homo sapiens [Krawiec 2003a]
- ATP + 2'-deoxyguanosine => ADP + 2'-deoxyguanosine 5'-phosphate (important enzyme for the phosphorylation/activation of 2'-deoxyguanosine); Homo sapiens [Fyrberg 2007]
- ATP + 2'-deoxyinosine -> ADP + 2'-deoxyinosine 5'-phosphate; Homo sapiens [Piskur 2004, Van Rompay 2003]
- ATP + deoxyguanosine -> ADP + dGMP; Homo sapiens, Bacillus subtilis, Bacillus subtilis 168, Xenopus laevis [Sun 2014a, Sun 2014b, Li 2015, Vilarinho 2016, Lin 2019, Mutahir 2016]
- ATP + deoxyguanosine -> ADP + dGMP (enzyme of purine deoxynucleoside salvage pathway); Bos taurus [Gower 1979]
- ATP + deoxyguanosine -> ADP + dGMP (first reaction in reutilization of deoxyguanosine for dGTP biosynthesis); Mus musculus [Barker 1981]
- ATP + deoxyinosine -> ADP + dIMP (recombinant mitochondrial deoxyguanosine kinase, may be the preferred substrate in vivo); Homo sapiens [Sjoberg 1998]
- ATP + dioxolane guanosine -> ADP + dioxolane guanosine 5'-phosphate (low activity, step in anabolism of amdoxovir, i.e. (-)-beta-D-2,6-diaminopurine dioxolane, a prodrug of dioxolane guanosine); Homo sapiens [Feng 2004]
- UTP + 2'-deoxyadenosine -> UDP + 2'-deoxyadenosine 5'-phosphate; Homo sapiens [Eriksson 2002]
- UTP + 2'-deoxyguanosine -> UDP + 2'-deoxyguanosine 5'-phosphate; Homo sapiens [Eriksson 2002]

Substrates and products:
- anticancer drugs 2-chloro-2'-deoxyadenosine, i.e. cladribine, and 2-fluoro-9-beta-D-arabinofuranosyladenine, i.e. clofarabine, are poor substrates; Homo sapiens [Van Rompay 2003]
- no activity with diphosphate as phosphate donor; Homo sapiens [Krawiec 2003a]
- substrate interactions, overview, enzyme shows relaxed enantioselectivity, accepting D- and L-enantiomers of beta-deoxyguanosine but with lower activity than alpha-L-deoxyguanosine, and beta-L-deoxyadenosine, enzyme accepts purine deoxynucleosides and analogues as substrates utilizing a triphosphate donor substrate; Homo sapiens [Eriksson 2002]
- substrate specificity, the enzyme utilizes all naturally occurring ribo-and deoxyribonucleosides triphosphates, with the exception of dGTP, as phosphate donors, and shows poor activity with thymidine, inosine, adenosine, 2,3-dideoxyguanosine, 2,3-dideoxyinosine, 2,3-dideoxyadenosine, and hypoxanthine arabinoside as acceptor substrates; Bacillus subtilis [Andersen 2001]
- the enzyme is highly specific for purine substrates, Arg118 is responsible for the substrate specificity; Homo sapiens [Johansson 2001]
- 2'-deoxyadenosine-3'-fluoro-3'-triphosphate + 2'-deoxyguanosine -> 2'-deoxyadenosine-3'-fluoro-3'-diphosphate + 2'-deoxyguanosine 5'-phosphate; Homo sapiens [Krawiec 2003b]
- 2'-deoxyadenosine-3'-fluoroara-3'-triphosphate + 2'-deoxyguanosine -> 2'-deoxyadenosine-3'-fluoroara-3'-diphosphate + 2'-deoxyguanosine 5'-phosphate (low activity); Homo sapiens [Krawiec 2003b]
- 2'-deoxyadenosine-3'-triphosphate + 2'-deoxyguanosine -> 2'-deoxyadenosine-3'-diphosphate + 2'-deoxyguanosine 5'-phosphate; Homo sapiens [Krawiec 2003b]
- 3'-deoxyadenosine-2'-triphosphate + 2'-deoxyguanosine -> 3'-deoxyadenosine-2'-diphosphate + 2'-deoxyguanosine 5'-phosphate; Homo sapiens [Krawiec 2003b]
- 3'-deoxyadenosine-3'-fluoro-2'-triphosphate + 2'-deoxyguanosine -> 3'-deoxyadenosine-3'-fluoro-2'-diphosphate + 2'-deoxyguanosine 5'-phosphate; Homo sapiens [Krawiec 2003b]
- 3'-deoxyadenosine-3'-fluoroxylo-2'-triphosphate + 2'-deoxyguanosine -> 3'-deoxyadenosine-3'-fluoroxylo-2'-diphosphate + 2'-deoxyguanosine 5'-phosphate; Homo sapiens [Krawiec 2003b]
- ATP + 1-(2-deoxy-beta-D-ribofuranosyl)-7-iodoisocarbostyril 4.4% of the activity with 2'-deoxyguanosine; products: ADP +; Homo sapiens [Al-Madhoun 2004]
- ATP + 1-(2-deoxy-beta-D-ribofuranosyl)-isocarbostyril poor substrate, 1.1% of the activity with 2'-deoxyguanosine; products: ADP +; Homo sapiens [Al-Madhoun 2004]
- ATP + 1-beta-D-arabinofuranosyladenine -> ADP + 1-beta-D-arabinofuranosyladenine 5'-phosphate; Homo sapiens [Eriksson 2002]
- ATP + 2',2'-difluorodeoxyguanosine -> ADP + 2',2'-difluorodeoxyguanosine 5'-monophosphate (recombinant mitochondrial deoxyguanosine kinase, 147% of activity with deoxyguanosine); Mus musculus [Petrakis 1999]
- ATP + 2',2'-difluorodeoxyguanosine -> ADP + 2',2'-difluorodeoxyguanosine 5'-phosphate; Homo sapiens [Eriksson 2002]
- ATP + 2',3'-dideoxyguanosine -> ADP + 2',3'-dideoxyguanosine 5'-monophosphate (recombinant deoxyguanosine kinase, 14% of activity with deoxyguanosine); Homo sapiens [Herrstrom Sjoberg 2001]
- ATP + 2'-deoxyadenosine -> ADP + 2'-deoxyadenosine 5'-phosphate; Homo sapiens [Wang 2005]
- ATP + 2'-deoxyguanosine -> ADP + 2'-deoxyguanosine 5'-phosphate; Bacillus subtilis, Homo sapiens [Andersen 2001, Wang 2005, Johansson 2001, Krawiec 2003b, Al-Madhoun 2004, Fyrberg 2007, Mousson de Camaret 2007, Saada 2008]
- ATP + 2'-deoxyinosine -> ADP + 2'-deoxyinosine 5'-phosphate; Homo sapiens [Eriksson 2002]
- ATP + 2-chloro-2'-arabino-fluoro-2'-deoxyadenosine -> ADP + 2-chloro-2'-arabino-fluoro-2'-deoxyadenosine 5'-monophosphate (recombinant mitochondrial deoxyguanosine kinase); Homo sapiens [Sjoberg 1998]
- ATP + 2-chloro-2'-arabinofluoro-2'-deoxyadenosine -> ADP + 2-chloro-2'-arabinofluoro-2'-deoxyadenosine 5'-phosphate; Homo sapiens [Eriksson 2002]
- ATP + 2-chloro-2'-deoxyadenosine -> ADP + 2-chloro-2'-deoxyadenosine monophosphate; Homo sapiens [Herrstrom Sjoberg 2001]
- ATP + 2-chloro-2'-deoxyadenosine -> ADP + 2-chloro-2'-deoxyadenosine monophosphate (recombinant mitochondrial deoxyguanosine kinase); Homo sapiens [Sjoberg 1998]
- ATP + 2-chloro-2'-deoxyadenosine -> ADP + 2-chloro-2'-deoxyadenosine monophosphate (recombinant mitochondrial deoxyguanosine kinase, 200% of activity with deoxyguanosine at 0.005 mM); Mus musculus [Petrakis 1999]
- ATP + 2-chlorodeoxyadenosine -> ADP + 2-chlorodeoxyadenosine 5'-monophosphate; Homo sapiens [Lotfi 2006]
- ATP + 2-chlorodeoxyadenosine -> ADP + 2-chlorodeoxyadenosine 5'-phosphate; Homo sapiens [Eriksson 2002]
- ATP + 2-fluoro-arabinosyl-adenine -> ADP + 2-fluoro-arabinosyl-adenine 5'-monophosphate (recombinant mitochondrial deoxyguanosine kinase); Homo sapiens [Sjoberg 1998]
- ATP + 2-fluoroadenine-beta-D-arabinofuranoside -> ADP + 2-fluoroadenine-beta-D-arabinofuranoside 5'-monophosphate; Homo sapiens [Lotfi 2006]
- ATP + 3'-fluoro-2',3'-dideoxyguanosine -> ADP + 3'-fluoro-2',3'-dideoxyguanosine 5'-monophosphate (recombinant deoxyguanosine kinase, 14% of activity with deoxyguanosine); Homo sapiens [Herrstrom Sjoberg 2001]
- ATP + 9-(1,3-dihydroxy-2-propoxymethyl)guanine -> ADP + 9-(1,3-dihydroxy-2-propoxymethyl)guanine 5'-monophosphate (antiherpesvirus drug ganciclovir, recombinant mitochondrial deoxyguanosine kinase, 6% of activity with deoxyguanosine); Homo sapiens [Herrstrom Sjoberg 2001]
- ATP + 9-(4-hydroxy-3-hydroxymethylbutyl-1-yl)guanine -> ADP + 9-(4-hydroxy-3-hydroxymethylbutyl-1-yl)guanine 5'-monophosphate (antiherpesvirus drug penciclovir, recombinant mitochondrial deoxyguanosine kinase, 50% of activity with deoxyguanosine); Homo sapiens [Herrstrom Sjoberg 2001]
- ATP + 9-beta-D-arabinofuranosylguanine -> ADP + 9-beta-D-arabinofuranosylguanine 5'-monophosphate; Homo sapiens [Lotfi 2006]
- ATP + 9-beta-D-arabinofuranosylguanine -> ADP + 9-beta-D-arabinofuranosylguanine 5'-monophosphate (guanosine analog with activity in patients with T-cell malignancies); Homo sapiens [Lotfi 2002]
- ATP + 9-beta-D-arabinofuranosylguanine -> ADP + 9-beta-D-arabinofuranosylguanine 5'-phosphate; Homo sapiens [Eriksson 2002]
- ATP + 9-beta-D-arabinosylguanine -> ADP + 9-beta-D-arabinosylguanine 5'-monophosphate; Homo sapiens [Rodriguez 2002]
- ATP + arabinosyl adenine -> ADP + arabinosyl adenine 5'-monophosphate (recombinant mitochondrial deoxyguanosine kinase, very low activity); Homo sapiens [Sjoberg 1998]
- ATP + arabinosyl guanine -> ADP + arabinosyl guanine 5'-monophosphate (recombinant mitochondrial deoxyguanosine kinase, better substrate than deoxyguanosine kinase); Homo sapiens [Sjoberg 1998]
- ATP + cytarabine -> ADP + cytarabine 5'-monophosphate; Homo sapiens [Lotfi 2006]
- ATP + deoxyadenosine -> ADP + dAMP; Xenopus laevis [Mutahir 2016]
- ATP + deoxyadenosine -> ADP + dAMP (3% of activity with deoxyguanosine); Bacillus subtilis [Andersen 2001]
- ATP + deoxyadenosine -> ADP + dAMP (4.8%, 25.8% and 93.5% of activity with deoxyguanosine at 0.01 mM, 0.1 mM and 1 mM deoxyguanosine, respectively); Homo sapiens [Yamada 1982]
- ATP + deoxyadenosine -> ADP + dAMP (barely measurable phosphorylation of deoxyadenosine); Dictyostelium discoideum [Sandrini 2007]
- ATP + deoxyadenosine -> ADP + dAMP (recombinant mitochondrial deoxyguanosine kinase); Homo sapiens [Sjoberg 1998]
- ATP + deoxyadenosine -> ADP + dAMP (recombinant mitochondrial deoxyguanosine kinase, very low activity); Mus musculus [Petrakis 1999]
- ATP + deoxycytidine -> ADP + dCMP; Homo sapiens, Xenopus laevis [Lotfi 2006, Mutahir 2016]
- ATP + deoxycytidine -> ADP + dCMP (recombinant deoxyguanosine kinase, 3% of activity with deoxyguanosine); Bacillus subtilis [Andersen 2001]
- ATP + deoxycytidine -> ADP + dCMP (recombinant mitochondrial deoxyguanosine kinase); Homo sapiens [Sjoberg 1998]
- ATP + deoxyguanosine -> ADP + dGMP; Mus musculus, Lactobacillus johnsonii, Lactobacillus johnsonii NCC 533, Lactobacillus acidophilus, Homo sapiens, Dictyostelium discoideum [Petrakis 1999, Park 2002, Hong 1995, Fyrberg 2007, Mousson de Camaret 2007, Lotfi 2006, Franco 2007, Sandrini 2007]
- ATP + deoxyguanosine -> ADP + dGMP (84%, 64%, 35% and 20% of activity with ATP with dTTP, CTP, dCTP and UTP, respectively); Mus musculus [Barker 1981]
- ATP + deoxyguanosine -> ADP + dGMP (ATP can be replaced by dTTP, CTP, dCTP and UTP); Mus musculus, Bos taurus, Homo sapiens [Barker 1981, Park 1988, Yamada 1982]
- ATP + deoxyguanosine -> ADP + dGMP (ATP can be replaced by dUTP); Homo sapiens [Yamada 1982]
- ATP + deoxyguanosine -> ADP + dGMP (ATP most efficient at pH 5.5, dTTP or UTP most efficient, i.e. more efficient than ATP, at pH 7.4); Bos taurus [Park 1988]
- ATP + deoxyguanosine -> ADP + dGMP (ATP twice as effective as CTP or GTP and 4 times as effective as UTP); Sus scrofa [Green 1979]
- ATP + deoxyguanosine -> ADP + dGMP (highest activity); Xenopus laevis [Mutahir 2016]
- ATP + deoxyguanosine -> ADP + dGMP (highly specific for phospho group acceptor); Bos taurus, Sus scrofa [Park 1988, Green 1979]
- ATP + deoxyguanosine -> ADP + dGMP (no activity with adenosine); Mus musculus, Bos taurus [Barker 1981, Gower 1979, Park 1988]
- ATP + deoxyguanosine -> ADP + dGMP (no activity with dATP and GTP); Homo sapiens [Yamada 1982]
- ATP + deoxyguanosine -> ADP + dGMP (no activity with dATP or GTP); Mus musculus [Barker 1981]
- ATP + deoxyguanosine -> ADP + dGMP (no activity with dGTP); Mus musculus, Bos taurus, Homo sapiens [Barker 1981, Park 1988, Yamada 1982]
- ATP + deoxyguanosine -> ADP + dGMP (no activity with dITP); Bos taurus [Park 1988]
- ATP + deoxyguanosine -> ADP + dGMP (no activity with deoxycytidine); Mus musculus, Bos taurus, Homo sapiens [Barker 1981, Gower 1979, Park 1988, Yamada 1982]
- ATP + deoxyguanosine -> ADP + dGMP (no activity with deoxythymidine, uridine and cytosine); Mus musculus, Bos taurus [Barker 1981, Gower 1979]
- ATP + deoxyguanosine -> ADP + dGMP (no activity with inosine and 9-beta-arabinofuranosyladenine); Bos taurus [Gower 1979]
- ATP + deoxyguanosine -> ADP + dGMP (poor donor substrates are dATP or GTP); Bos taurus [Park 1988]
- ATP + deoxyguanosine -> ADP + dGMP (recombinant mitochondrial deoxyguanosine kinase does not discriminate between beta-D-2'-deoxyguanosine and beta-L-2'-deoxyguanosine); Homo sapiens [Gaubert 1999]
- ATP + deoxyinosine -> ADP + dIMP; Bos taurus [Gower 1979, Park 1988]
- ATP + deoxyinosine -> ADP + dIMP (10% of activity with deoxyguanosine); Mus musculus [Petrakis 1999]
- ATP + deoxyinosine -> ADP + dIMP (63% of activity with deoxyguanosine); Bacillus subtilis [Andersen 2001]
- ATP + deoxyinosine -> ADP + dIMP (recombinant mitochondrial deoxyguanosine kinase); Homo sapiens [Sjoberg 1998]
- ATP + deoxythymidine -> ADP + dTMP (lowest activity); Xenopus laevis [Mutahir 2016]
- ATP + deoxyuridine -> ADP + dUMP; Xenopus laevis [Mutahir 2016]
- ATP + dideoxyinosine -> ADP + dideoxyinosine 5'-monophosphate (recombinant mitochondrial deoxyguanosine kinase, very low activity); Homo sapiens [Sjoberg 1998]
- ATP + dioxolane guanosine -> ADP + dioxolane guanosine 5'-phosphate (0.02% of the activity with 2'-deoxyguanosine); Homo sapiens [Feng 2004]
- ATP + ganciclovir -> ADP + ganciclovir phosphate (i.e. 9-(1,3-dihydroxy-2-propoxymethyl)-guanine, low activity); Homo sapiens [Eriksson 2002]
- ATP + guanosine -> ADP + GMP (mitochondrial deoxyguanosine kinase); Bos taurus [Gower 1979]
- ATP + guanosine -> ADP + GMP (recombinant deoxyguanosine kinase, 7% of activity with deoxyguanosine); Bacillus subtilis [Andersen 2001]
- ATP + penciclovir -> ADP + penciclovir 5'-phosphate (i.e. 9-(2-hydroxy-1-hydroxymethyl-ethoxymethyl)-guanine, low activity); Homo sapiens [Eriksson 2002]
- CTP + 2'-deoxyguanosine -> CDP + 2'-deoxyguanosine 5'-phosphate; Bacillus subtilis [Andersen 2001]
- CTP + deoxyguanosine -> CDP + dGMP; Bos taurus [Park 1988]
- CTP + deoxyguanosine -> CDP + dGMP (50% of activity with ATP); Sus scrofa [Green 1979]
- CTP + deoxyguanosine -> CDP + dGMP (62% of activity with ATP at pH 6.0, 1.8fold higher activity than with ATP at pH 7.0); Homo sapiens [Yamada 1982]
- CTP + deoxyguanosine -> CDP + dGMP (64% of activity with ATP); Mus musculus [Barker 1981]
- dCTP + deoxyguanosine -> dCDP + dGMP; Bos taurus, Homo sapiens [Park 1988, Yamada 1982]
- dCTP + deoxyguanosine -> dCDP + dGMP (35% of activity with ATP); Mus musculus [Barker 1981]
- dTTP + deoxyguanosine -> ?; Homo sapiens [Yamada 1982]
- dTTP + deoxyguanosine -> dTDP + dGMP; Bos taurus [Park 1988]
- dTTP + deoxyguanosine -> dTDP + dGMP (83% of activity with ATP at pH 6.0, 2.8fold higher activity than with ATP at pH 7.0); Homo sapiens [Yamada 1982]
- dTTP + deoxyguanosine -> dTDP + dGMP (84% of activity with ATP); Mus musculus [Barker 1981]
- dUTP + deoxyguanosine -> dUDP + dGMP (69% of activity with ATP at pH 6.0, 1.7fold higher activity than with ATP at pH 7.0); Homo sapiens [Yamada 1982]
- GTP + 2'-deoxyadenosine -> GDP + 2'-deoxyadenosine 5'-phosphate (very low activity); Bacillus subtilis [Andersen 2001]
- GTP + 2'-deoxycytidine -> GDP + 2'-deoxycytidine 5'-phosphate (very low activity); Bacillus subtilis [Andersen 2001]
- GTP + 2'-deoxyguanosine -> GDP + 2'-deoxyguanosine 5'-phosphate; Bacillus subtilis [Andersen 2001]
- GTP + 2'-deoxyinosine -> GDP + 2'-deoxyinosine 5'-phosphate; Bacillus subtilis [Andersen 2001]
- GTP + deoxyguanosine -> GDP + dGMP (50% of activity with ATP); Sus scrofa [Green 1979]
- GTP + guanosine -> GDP + guanosine 5'-phosphate (very low activity); Bacillus subtilis [Andersen 2001]
- no activity with several difluorophenyl nucleoside analogues, overview; products: (not stated); Homo sapiens [Al-Madhoun 2004]
- triphosphate + 2'-deoxyguanosine -> diphosphate + 2'-deoxyguanosine 5'-phosphate (triphosphate is active with 2'deoxyguanosine, 50% of the activity with ATP); Homo sapiens [Krawiec 2003a]
- UTP + 2'-deoxyadenosine -> UDP + 2'-deoxyadenosine 5'-phosphate; Homo sapiens [Van Rompay 2003]
- UTP + 2'-deoxyguanosine -> UDP + 2'-deoxyguanosine 5'-phosphate; Homo sapiens [Van Rompay 2003]
- UTP + 2'-deoxyguanosine -> UDP + 2'-deoxyguanosine 5'-phosphate (preferred substrates); Bacillus subtilis [Andersen 2001]
- UTP + 2'-deoxyinosine -> UDP + 2'-deoxyinosine 5'-phosphate; Homo sapiens [Eriksson 2002, Van Rompay 2003]
- UTP + 9-beta-D-arabinofuranosylguanine -> UDP + 9-beta-D-arabinofuranosylguanine 5'-phosphate (i.e. nelarabine, activation of the anticancer drug); Homo sapiens [Van Rompay 2003]
- UTP + deoxyguanosine -> UDP + dGMP; Bos taurus, Homo sapiens [Park 1988, Yamada 1982]
- UTP + deoxyguanosine -> UDP + dGMP (20% of activity with ATP); Mus musculus [Barker 1981]
- UTP + deoxyguanosine -> UDP + dGMP (25% of activity with ATP); Sus scrofa [Green 1979]

References:
[Barker 1981] Barker, J.; Lewis, R.A. Deoxyguanosine kinase of neonatal mouse skin tissue (1981), Biochim. Biophys. Acta, 658, 111-123.
[Gower 1979] Gower, W.R.; Carr, M.C.; Ives, D.H. Deoxyguanosine kinase. Distinct molecular forms in mitochondria and cytosol (1979), J. Biol. Chem., 254, 2180-2183.
[Park 1988] Park, I.; Ives, D.H. Properties of a highly purified mitochondrial deoxyguanosine kinase (1988), Arch. Biochem. Biophys., 266, 51-60.
[Green 1979] Green, F.J.; Lewis, R.A. Partial purification and characterization of deoxyguanosine kinase from pig skin (1979), Biochem. J., 183, 547-553.
[Yamada 1982] Yamada, Y.; Goto, H.; Ogasawara, N. Deoxyguanosine kinase from human placenta (1982), Biochim. Biophys. Acta, 709, 265-272.
[Park 1995] Park, I.; Ives, D.H. Kinetic mechanism and end-product regulation of deoxyguanosine kinase from beef liver mitochondria (1995), J. Biochem., 117, 1058-1061.
[Sjoberg 1998] Sjoberg, A.H.; Wang, L.; Eriksson, S. Substrate specificity of human recombinant mitochondrial deoxyguanosine kinase with cytostatic and antiviral purine and pyrimidine analogs (1998), Mol. Pharmacol., 53, 270-273.
[Zhu 1998] Zhu, C.; Johansson, M.; Permert, J.; Karlsson, A. Enhanced cytotoxicity of nucleoside analogs by overexpression of mitochondrial deoxyguanosine kinase in cancer cell lines (1998), J. Biol. Chem., 273, 14707-14711.
[Gaubert 1999] Gaubert, G.; Gosselin, G.; Boudou, V.; Imbach, J.L.; Eriksson, S.; Maury, G. Low enantioselectivities of human deoxycytidine kinase and human deoxyguanosine kinase with respect to 2'-deoxyadenosine, 2'-deoxyguanosine and their analogs (1999), Biochimie, 81, 1041-1047.
[Petrakis 1999] Petrakis, T.G.; Ktistaki, E.; Wang, L.; Eriksson, S.; Talianidis, I. Cloning and characterization of mouse deoxyguanosine kinase. Evidence for a cytoplasmic isoform (1999), J. Biol. Chem., 274, 24726-24730.
[Jullig 2000] Jullig, M.; Eriksson, S. Mitochondrial and submitochondrial localization of human deoxyguanosine kinase (2000), Eur. J. Biochem., 267, 5466-5472.
[Jullig 2001] Jullig, M.; Eriksson, S. Apoptosis induces efflux of the mitochondrial matrix enzyme deoxyguanosine kinase (2001), J. Biol. Chem., 276, 24000-24004.
[Andersen 2001] Andersen, R.B.; Neuhard, J. Deoxynucleoside kinases encoded by the yaaG and yaaF genes of Bacillus subtilis. Substrate specificity and kinetic analysis of deoxyguanosine kinase with UTP as the preferred phosphate donor (2001), J. Biol. Chem., 276, 5518-5524.
[Herrstrom Sjoberg 2001] Herrstrom Sjoberg, A.; Wang, L.; Eriksson, S. Antiviral guanosine analogs as substrates for deoxyguanosine kinase: implications for chemotherapy (2001), Antimicrob. Agents Chemother., 45, 739-742.
[Lotfi 2002] Lotfi, K.; Mansson, E.; Peterson, C.; Eriksson, S.; Albertioni, F. Low level of mitochondrial deoxyguanosine kinase is the dominant factor in acquired resistance to 9-beta-D-arabinofuranosylguanine cytotoxicity (2002), Biochem. Biophys. Res. Commun., 293, 1489-1496.
[Park 2002] Park, I.; Ives, D.H. Mutations within the putative active site of heterodimeric deoxyguanosine kinase block the allosteric activation of the deoxyadenosine kinase subunit (2002), J. Biochem. Mol. Biol., 35, 244-247.
[Hong 1995] Hong, Y.S.; Ma, G.T.; Ives, D.H. Directed mutagenesis of deoxyguanosine site at arginine 79 up-regulates turnover on deoxyadenosine kinase subunit of heterodimeric enzyme from Lactobacillus acidophilus R26 (1995), J. Biol. Chem., 270, 6602-6606.
[Ikeda 1994] Ikeda, S.; Ma, G.T.; Ives, D.H. Heterodimeric deoxynucleoside kinases of Lactobacillus acidophilus R-26: functional assignment of subunits using limited proteolysis controlled by end-product inhibitors (1994), Biochemistry, 33, 5328-5334.
[Ma 1995] Ma, G.T.; Hong, Y.S.; Ives, D.H. Cloning and expression of the heterodimeric deoxyguanosine kinase/deoxyadenosine kinase of Lactobacillus acidophilus R-26 (1995), J. Biol. Chem., 270, 6595-6601.
[Rodriguez 2002] Rodriguez, C.O., Jr.; Mitchell, B.S.; Ayres, M.; Eriksson, S.; Gandhi, V. Arabinosylguanine is phosphorylated by both cytoplasmic deoxycytidine kinase and mitochondrial deoxyguanosine kinase (2002), Cancer Res., 62, 3100-3105.
[Krawiec 2003a] Krawiec, K.; Kierdaszuk, B.; Shugar, D. Inorganic tripolyphosphate (PPP(i)) as a phosphate donor for human deoxyribonucleoside kinases (2003), Biochem. Biophys. Res. Commun., 301, 192-197.
[Feng 2004] Feng, J.Y.; Parker, W.B.; Krajewski, M.L.; Deville-Bonne, D.; Veron, M.; Krishnan, P.; Cheng, Y.C.; Borroto-Esoda, K. Anabolism of amdoxovir: phosphorylation of dioxolane guanosine and its 5'-phosphates by mammalian phosphotransferases (2004), Biochem. Pharmacol., 68, 1879-1888.
[Rylova 2005] Rylova, S.N.; Albertioni, F.; Flygh, G.; Eriksson, S. Activity profiles of deoxynucleoside kinases and 5'-nucleotidases in cultured adipocytes and myoblastic cells: insights into mitochondrial toxicity of nucleoside analogs (2005), Biochem. Pharmacol., 69, 951-960.
[Eriksson 2002] Eriksson, S.; Munch-Petersen, B.; Johansson, K.; Eklund, H. Structure and function of cellular deoxyribonucleoside kinases (2002), Cell. Mol. Life Sci., 59, 1327-1346.
[Wang 2003] Wang, L.; Eriksson, S. Mitochondrial deoxyguanosine kinase mutations and mitochondrial DNA depletion syndrome (2003), FEBS Lett., 554, 319-322.
[Piskur 2004] Piskur, J.; Sandrini, M.P.B.; Knecht, W.; Munch-Petersen, B. Animal deoxyribonucleoside kinases: 'forward' and 'retrograde' evolution of their substrate specificity (2004), FEBS Lett., 560, 3-6.
[Wang 2005] Wang, L.; Limongelli, A.; Vila, M.R.; Carrara, F.; Zeviani, M.; Eriksson, S. Molecular insight into mitochondrial DNA depletion syndrome in two patients with novel mutations in the deoxyguanosine kinase and thymidine kinase 2 genes (2005), Mol. Genet. Metab., 84, 75-82.
[Johansson 2001] Johansson, K.; Ramaswamy, S.; Ljungcrantz, C.; Knecht, W.; Piskur, J.; Munch-Petersen, B.; Eriksson, S.; Eklund, H. Structural basis for substrate specificities of cellular deoxyribonucleoside kinases (2001), Nat. Struct. Biol., 8, 616-620.
[Krawiec 2003b] Krawiec, K.; Kierdaszuk, B.; Kalinichenko, E.N.; Rubinova, E.B.; Mikhailopulo, I.A.; Eriksson, S.; Munch-Petersen, B.; Shugar, D. Ability of adenosine-2'(3')-deoxy-3'(2')-triphosphates and related analogues to replace ATP as phosphate donor for all human and Drosphila melanogaster deoxyribonucleoside kinases (2003), Nucleosides Nucleotides Nucleic Acids, 22, 1525-1529.
[Al-Madhoun 2004] Al-Madhoun, A.S.; Eriksson, S.; Wang, Z.X.; Naimi, E.; Knaus, E.E.; Wiebe, L.I. Phosphorylation of isocarbostyril- and difluorophenyl-nucleoside thymidine mimics by the human deoxynucleoside kinases (2004), Nucleosides Nucleotides Nucleic Acids, 23, 1865-1874.
[Van Rompay 2003] Van Rompay, A.R.; Johansson, M.; Karlsson, A. Substrate specificity and phosphorylation of antiviral and anticancer nucleoside analogues by human deoxyribonucleoside kinases and ribonucleoside kinases (2003), Pharmacol. Ther., 100, 119-139.
[Fyrberg 2007] Fyrberg, A.; Albertioni, F.; Lotfi, K. Cell cycle effect on the activity of deoxynucleoside analogue metabolising enzymes (2007), Biochem. Biophys. Res. Commun., 357, 847-853.
[Mousson de Camaret 2007] Mousson de Camaret, B.; Taanman, J.W.; Padet, S.; Chassagne, M.; Mayencon, M.; Clerc-Renaud, P.; Mandon, G.; Zabot, M.T.; Lachaux, A.; Bozon, D. Kinetic properties of mutant deoxyguanosine kinase in a case of reversible hepatic mtDNA depletion (2007), Biochem. J., 402, 377-385.
[Lotfi 2006] Lotfi, K.; Karlsson, K.; Fyrberg, A.; Juliusson, G.; Jonsson, V.; Peterson, C.; Eriksson, S.; Albertioni, F. The pattern of deoxycytidine- and deoxyguanosine kinase activity in relation to messenger RNA expression in blood cells from untreated patients with B-cell chronic lymphocytic leukemia (2006), Biochem. Pharmacol., 71, 882-890.
[Franco 2007] Franco, M.; Johansson, M.; Karlsson, A. Depletion of mitochondrial DNA by down-regulation of deoxyguanosine kinase expression in non-proliferating HeLa cells (2007), Exp. Cell Res., 313, 2687-2694.
[Sandrini 2007] Sandrini, M.P.B.; Soederbom, F.; Mikkelsen, N.E.; Piskur, J. Dictyostelium discoideum salvages purine deoxyribonucleosides by highly specific bacterial-like deoxyribonucleoside kinases (2007), J. Mol. Biol., 369, 653-664.
[Dimmock 2008a] Dimmock, D.P.; Zhang, Q.; Dionisi-Vici, C.; Carrozzo, R.; Shieh, J.; Tang, L.Y.; Truong, C.; Schmitt, E.; Sifry-Platt, M.; Lucioli, S.; Santorelli, F.M.; Ficicioglu, C.H.; Rodriguez, M.; Wierenga, K.; Enns, G.M.; Longo, N.; Lipson, M.H.; Vallance, H.; Craigen, W.J.; Scaglia, F.; Wong, L.J. Clinical and molecular features of mitochondrial DNA depletion due to mutations in deoxyguanosine kinase (2008), Hum. Mutat., 29, 330-331.
[Dimmock 2008b] Dimmock, D.P.; Dunn, J.K.; Feigenbaum, A.; Rupar, A.; Horvath, R.; Freisinger, P.; Mousson de Camaret, B.; Wong, L.J.; Scaglia, F. Abnormal neurological features predict poor survival and should preclude liver transplantation in patients with deoxyguanosine kinase deficiency (2008), Liver Transpl., 14, 1480-1485.
[Saada 2008] Saada, A. Mitochondrial deoxyribonucleotide pools in deoxyguanosine kinase deficiency (2008), Mol. Genet. Metab., 95, 169-173.
[Fyrberg 2008] Fyrberg, A.; Albertioni, F.; Lotfi, K. RNAi depletion of deoxycytidine and deoxyguanosine kinase in human leukemic CEM cells (2008), Nucleosides Nucleotides Nucleic Acids, 27, 712-719.
[Pronicka 2011] Pronicka, E.; Weglewska-Jurkiewicz, A.; Taybert, J.; Pronicki, M.; Szymanska-Debinska, T.; Karkucinska-Wieckowska, A.; Jakobkiewicz-Banecka, J.; Kowalski, P.; Piekutowska-Abramczuk, D.; Pajdowska, M.; Socha, P.; Sykut-Cegielska, J.; Wegrzyn, G. Post mortem identification of deoxyguanosine kinase (DGUOK) gene mutations combined with impaired glucose homeostasis and iron overload features in four infants with severe progressive liver failure (2011), J. Appl. Genet., 52, 61-66.
[Buchaklian 2012] Buchaklian, A.H.; Helbling, D.; Ware, S.M.; Dimmock, D.P. Recessive deoxyguanosine kinase deficiency causes juvenile onset mitochondrial myopathy (2012), Mol. Genet. Metab., 107, 92-94.
[Sun 2014a] Sun, R.; Eriksson, S.; Wang, L. Zidovudine induces downregulation of mitochondrial deoxynucleoside kinases: implications for mitochondrial toxicity of antiviral nucleoside analogs (2014), Antimicrob. Agents Chemother., 58, 6758-6766.
[Sun 2014b] Sun, R.; Eriksson, S.; Wang, L. Down-regulation of mitochondrial thymidine kinase 2 and deoxyguanosine kinase by didanosine: implication for mitochondrial toxicities of anti-HIV nucleoside analogs (2014), Biochem. Biophys. Res. Commun., 450, 1021-1026.
[Li 2015] Li, Y.; Ding, Q.; Ou, L.; Qian, Y.; Zhang, J. One-pot process of 2-deoxyguanylic acid catalyzed by a multi-enzyme system (2015), Biotechnol. Bioprocess Eng., 20, 37-43.
[Vilarinho 2016] Vilarinho, S.; Sari, S.; Yilmaz, G.; Stiegler, A.L.; Boggon, T.J.; Jain, D.; Akyol, G.; Dalgic, B.; Guenel, M.; Lifton, R.P. Recurrent recessive mutation in deoxyguanosine kinase causes idiopathic noncirrhotic portal hypertension (2016), Hepatology, 63, 1977-1986.
[Lin 2019] Lin, S.; Huang, C.; Sun, J.; Bollt, O.; Wang, X.; Martine, E.; Kang, J.; Taylor, M.D.; Fang, B.; Singh, P.K.; Koomen, J.; Hao, J.; Yang, S. The mitochondrial deoxyguanosine kinase is required for cancer cell stemness in lung adenocarcinoma (2019), EMBO Mol. Med., 11, e10849 .
[Mutahir 2016] Mutahir, Z.; Christiansen, L.S.; Clausen, A.R.; Berchtold, M.W.; Gojkovic, Z.; Munch-Petersen, B.; Knecht, W.; Piskur, J. Gene duplications and losses among vertebrate deoxyribonucleoside kinases of the non-TK1 family (2016), Nucleosides Nucleotides Nucleic Acids, 35, 677-690 .
[Fang 2017] Fang, W.; Song, P.; Xie, X.; Wang, J.; Lu, Y.; Li, G.; Abuduxikuer, K. A fatal case of mitochondrial DNA depletion syndrome with novel compound heterozygous variants in the deoxyguanosine kinase gene (2017), Oncotarget, 8, 84309-84319 .